Organism: Homo sapiens
Modification: phosphorylation

Substrates and sites (the sources may list a subunit or partner of the modifying enzyme):
1. POLR2A: Ser1616 [SIGNOR; PMID 22137580]; Ser1619 [SIGNOR; PMID 22137580]; Ser1623 [SIGNOR; PMID 22137580]; Ser1626 [SIGNOR; PMID 22137580]; Ser1644 [SIGNOR; PMID 22137580]; Ser1647 [SIGNOR; PMID 22137580]; Ser1651 [SIGNOR; PMID 22137580]; Ser1654 [SIGNOR; PMID 22137580]; Ser1665 [SIGNOR; PMID 22137580]; Ser1668 [SIGNOR; PMID 22137580]; Ser1672 [SIGNOR; PMID 22137580]; Ser1675 [SIGNOR; PMID 22137580]; Ser1693 [SIGNOR; PMID 22137580]; Ser1696 [SIGNOR; PMID 22137580]; Ser1714 [SIGNOR; PMID 22137580]; Ser1717 [SIGNOR; PMID 22137580]; Ser1721 [SIGNOR; PMID 22137580]; Ser1724 [SIGNOR; PMID 22137580]; Ser1735 [SIGNOR; PMID 22137580]; Ser1738 [SIGNOR; PMID 22137580]; Ser1763 [SIGNOR; PMID 22137580]; Ser1766 [SIGNOR; PMID 22137580]; Ser1784 [SIGNOR; PMID 22137580]; Ser1787 [SIGNOR; PMID 22137580]

Enzyme: RPAP2
Protein name: Putative RNA polymerase II subunit B1 CTD phosphatase RPAP2